Radon-222
Mus musculus, Comparative Toxicogenomics Database, MeSH C000615148

Radon-222 results in increased expression of protein:
- Ccl5, Cd80, Cd86 (PMID 39746565)

Interactions in context:
- [Radon-222 co-treated with CCL5 protein] results in increased phosphorylation of AKT1 protein (PMID 39746565)
- [Radon-222 co-treated with CCL5 protein] results in decreased expression of NR4A1 protein (PMID 39746565)
- [Radon-222 co-treated with CCL5 protein] results in increased expression of CCR5 protein (PMID 39746565)
- [Radon-222 co-treated with CCL5 protein] results in increased expression of GNG8 protein (PMID 39746565)

Effects on cell and tissue processes:
- CCL5 protein promotes the reaction [Radon-222 results in increased dendritic cell migration], in Lung (PMID 39746565)
- Radon-222 results in increased dendritic cell migration, in Lung (PMID 39746565)
- CCL5 protein promotes the reaction [Radon-222 results in increased mature conventional dendritic cell differentiation], in Lung (PMID 39746565)
- Radon-222 results in increased mature conventional dendritic cell differentiation, in Lung (PMID 39746565)
- Radon-222 results in increased negative regulation of MHC class I biosynthetic process, in Lung (PMID 39746565)
- CCL5 protein promotes the reaction [Radon-222 results in increased positive regulation of CD4-positive, CD25-positive, alpha-beta regulatory T cell differentiation involved in immune response], in Lung (PMID 39746565)
- Radon-222 results in increased positive regulation of CD4-positive, CD25-positive, alpha-beta regulatory T cell differentiation involved in immune response, in Lung (PMID 39746565)
- CCL5 protein promotes the reaction [Radon-222 results in increased positive regulation of MHC class II biosynthetic process], in Lung (PMID 39746565)
- Radon-222 results in increased positive regulation of MHC class II biosynthetic process, in Lung (PMID 39746565)
